Curated chemical-gene interactions, Comparative Toxicogenomics Database
Organism: Bos taurus

The compound results in increased expression of protein:
- CCND1 (PMID 18621911)

The compound results in increased activity of protein:
- PLD1 (PMID 18621911)

Interactions in context:
- 1-Butanol inhibits the reaction [the compound results in increased expression of CCND1 protein] (PMID 18621911)
- Phosphatidic Acids inhibits the reaction [1-Butanol inhibits the reaction [the compound results in increased expression of CCND1 protein]] (PMID 18621911)
- HTR2A protein affects the reaction [the compound results in increased activity of PLD1 protein] (PMID 18621911)
- Ketanserin inhibits the reaction [HTR2A protein affects the reaction [the compound results in increased activity of PLD1 protein]] (PMID 18621911)
- 1-Butanol inhibits the reaction [the compound results in increased phosphorylation of and results in increased activity of MAPK1 protein] (PMID 18621911)
- the compound results in increased phosphorylation of and results in increased activity of MAPK1 protein (PMID 18621911)
- 1-Butanol inhibits the reaction [the compound results in increased phosphorylation of and results in increased activity of MAPK3 protein] (PMID 18621911)
- the compound results in increased phosphorylation of and results in increased activity of MAPK3 protein (PMID 18621911)
- MYLK protein affects the susceptibility to the compound (PMID 14690016)
- PLD1 protein affects the reaction [the compound results in increased phosphorylation of and results in increased activity of RPS6KB1 protein] (PMID 18621911)
- ROCK1 protein affects the susceptibility to the compound (PMID 14690016)
- 1-Butanol inhibits the reaction [the compound results in increased phosphorylation of and results in increased activity of RPS6 protein] (PMID 18621911)
- the compound results in increased phosphorylation of and results in increased activity of RPS6 protein (PMID 18621911)
- 1-Butanol inhibits the reaction [the compound results in increased phosphorylation of and results in increased activity of RPS6KB1 protein] (PMID 18621911)
- the compound results in increased phosphorylation of and results in increased activity of RPS6KB1 protein (PMID 18621911)

Compound: Serotonin (MeSH D012701)
